Reaction: (-)-epicatechin + 2 NADP(+) = IdB 1027 + 3 H(+) + 2 NADPH
Mass and charge balanced.
Compounds:
- (-)-epicatechin (MNXM1371117; chebi:90), C15H14O6, charge 0, SMILES OC1=CC2=C(C[C@@H](O)[C@@H](C3=CC(O)=C(O)C=C3)O2)C(O)=C1
- NADP(+) (MNXM5; chebi:58349), C21H25N7O17P3, charge -3, SMILES NC(=O)C1=CC=C[N+]([C@@H]2O[C@H](COP(=O)([O-])OP(=O)([O-])OC[C@H]3O[C@@H](N4C=NC5=C4N=CN=C5N)[C@H](OP(=O)([O-])[O-])[C@@H]3O)[C@@H](O)[C@H]2O)=C1
- IdB 1027 (MNXM1372543; seedM:cpd03502), C15H9O6, charge -1, SMILES O=C1C=C([O-])C2=CC(=O)C(C3=CC=C(O)C(O)=C3)OC2=C1
- H(+) (MNXM1; mnx:PROTON), H, charge 1, SMILES [H+]
- NADPH (MNXM738702; chebi:57783), C21H26N7O17P3, charge -4, SMILES NC(=O)C1=CN([C@@H]2O[C@H](COP(=O)([O-])OP(=O)([O-])OC[C@H]3O[C@@H](N4C=NC5=C4N=CN=C5N)[C@H](OP(=O)([O-])[O-])[C@@H]3O)[C@@H](O)[C@H]2O)C=CC1

The same reaction in each source database:
- ModelSEED: 2 NADP + (-)-Epicatechin = 2 NADPH + 2 H+ + IdB 1027

Names: flavan-3-ol:NADP+ oxidoreductase; AtANR; MtANR; R06542; anthocyanidin reductase; flavan-3-ol:NAD(P)+ oxidoreductase; anthocyanidin reductase [(2R,3R)-flavan-3-ol-forming]
EC numbers: 1.3.1.77 (anthocyanidin reductase [(2R,3R)-flavan-3-ol-forming])
Source identifiers: ModelSEED rxn11671
MetaNetX MNXR197376
